Mycoplasma genitalium G37: enzymatic reactions outside pathways, EC 1.11

Source: MgenCyc

Reactions:
- hydrogen ion [c] + nicotinamide adenine dinucleotide, reduced [c] + oxygen [c] => hydrogen peroxide [c] + nicotinamide adenine dinucleotide, oxidized [c] (EC 1.11.1.1; NOX)
   enzyme: NADH dehydrogenase, encoded by NADH oxidase (MG_275); cofactors: flavin adenine dinucleotide, oxidized; located in m
